EC 2.7.11.18: myosin-light-chain kinase (BRENDA) (part 1 of 12)

Protein:
- Mammalia, eukaryota, Bos taurus, Gallus gallus, Rattus norvegicus, Oryctolagus cuniculus, Homo sapiens, Meleagris gallopavo, Sus scrofa, Canis lupus familiaris, Cavia porcellus, Drosophila melanogaster, Oncorhynchus mykiss, Mus musculus, Lytechinus pictus, Sus scrofa Yorkshire crossbred [Kemp 1994, Kemp 1991, Gallagher 1991a, Garcia 1997, Pires 1974, Nagamoto 1984, Yang 1981, Hathaway 1979, Serventi 1986, Walsh 1982, Walsh 1979, Wolf 1980, Bartelt 1987, Yamazaki 1987, Rogers 1989, Pato 1991, Higashi 1983, Bissonnette 1989, Jinsart 1992, Adelstein 1981, Adelstein 1982, Conti 1991, Nunnally 1985, Leachman 1992, Bailin 1984]
- further papers [Ikebe 1992, Jinsart 1991a, Nakanishi 1992, Kigoshi 1990, Higashihara 1989, Nakanishi 1989, Jinsart 1991b, Stull 1986, Verin 1998, Fujita 1999, Okagaki 1999a, Okagaki 1999b, Hayakawa 1999, Sobieszek 1997a, Edwards 1998, Sobieszek 1997b, Van Lierop 2002, Champagne 2000, Sanders 1999, Gao 1995, Toeroek 1998, Lin 1999, Padre 2000, Smith 2002, Dudek 2002]
- further papers [Gao 2003, Yanase 2003, Grimm 2005, Kudryashov 2004, Dulyaninova 2004, Geguchadze 2004, Adachi 2003, Wadgaonkar 2003, Wadgaonkar 2005a, Zhu 2003, Niggli 2006, Dudnakova 2006, Yang 2006, Gu 2006, Behling-Kelly 2007, Ryder 2007, Connell 2006, Afonso 2007, Tokuoka 2006, Blair 2006, Lucero 2006, Mizuno 2008, Nakamura 2008, He 2008, Horman 2008]
- further papers [Borisov 2008, Chilcoat 2008, Zhu 2008, Fajmut 2008, Feighery 2008, Moitra 2008, Han 2008, Leguillette 2009, Takashima 2009, Xie 2009, Suzuki 2010, Zhang 2010, Khuon 2010, Ye 2008, Miyauchi 2009, Luh 2009, Raina 2009, Leveille 2009, Costantini 2009, Obara 2010, Brown 2010, Shin 2009, Jin 2016, Shen 2015, Watari 2017]
- further papers [Burbank 2016, Kamikubo 2020, Wang 2016, Song 2017]
- 2 isozymes encoded by a single gene and translated from 2 different splicing variants; Homo sapiens, Mus musculus [Tinsley 2004]
- C57BL/6 mice; Mus musculus, Mus musculus C57BL/6 [Feighery 2008]
- New Zealand white rabbits; Oryctolagus cuniculus [Zhu 2003]
- Sprague-Dawley rats; Rattus norvegicus [Lamprecht 2006]
- adult male Wistar rats; Rattus norvegicus [Feighery 2008]
- cardiac/ventricular isozyme cardiac-MLCK encoded by gene MLCK3, and smooth muscle isozyme encoded by gene MLCK2; Danio rerio, Homo sapiens [Seguchi 2007]
- endothelial isozyme EC MLCK exists in different splice variants; Homo sapiens [Wadgaonkar 2005b]
- female Harlan Sprague-Dawley mice; Mus musculus [Deng 2005]
- gene MYLK encoding several isozymes; Homo sapiens [Christie 2008]
- gene mylk1, encoding two isozymes: the endothelial, long or nonmuscle 220-kDa MLCK and a short, smooth muscle 130-kDa MLCK; Mus musculus [Herring 2006]
- horseshoe crab; Limulus sp. [Sellers 1984]
- male sprague-dawley rats; Rattus norvegicus [Zhu 2006]
- male strain C57-black6/SV mice, isozyme MLCK-210; Mus musculus [Reynoso 2007]
- new Zealand white; Oryctolagus cuniculus [Pires 1977]
- pregnant and non-pregnant; Ovis aries [Pato 1991]
- short enzyme form; Oryctolagus cuniculus [Dulyaninova 2004]
- steer; Bos taurus [Stull 1986]
- mlkA (P25323); Dictyostelium discoideum, Dictyostelium discoideum Ax-3 [Tan 1991, Tan 1990, Tokumitsu 2004]
- Myl12b (P18666); Rattus norvegicus [Li 2016]
- Mylk (D3ZFU9); Rattus norvegicus, Rattus norvegicus Wistar [Martinsen 2014]
- MYLK (O02827); Ovis aries [Injeti 2008]
- Mylk (P11799); Gallus gallus [Collinge 1992, Guerriero 1986, Watterson 1995, Yoshikai 1992, Horman 2008, Vilitkevich 2015, Hong 2013, Alcala 2016]
- Mylk (P11799) (Mylk (P11799): mutant analyses); Gallus gallus [Shoemaker 1990]
- Mylk (P11799) (Mylk (P11799): regulatory and structural motifs); Gallus gallus [Olson 1990]
- MYLK (P29294); Oryctolagus cuniculus [Gallagher 1991a, Gallagher 1991b]
- MYLK (Q15746); Homo sapiens [Boeckmann 2003, Garcia 1997, Lazar 1999, Potier 1995, Watterson 1999, Zhou 2008, Hong 2015]

References:
[Boeckmann 2003] Boeckmann, B.; Bairoch, A.; Apweiler, R.; Blatter, M.C.; Estreicher, A.; Gasteiger, E.; Martin M.J.; Michoud, K.; O'Donovan, C.; Phan, I.; Pilbout, S.; Schneider, M. The SWISS-PROT protein knowledgebase and its supplement TrEMBL (2003), Nucleic Acids Res., 31, 365-370.
[Kemp 1994] Kemp, B.E.; Parker, M.W.; Hu, S.; Tiganis, T.; House, C. Substrate and pseudosubstrate interactions with protein kinases: determinants of specificity (1994), Trends Biochem. Sci., 19, 440-444.
[Kemp 1991] Kemp, B.E.; Pearson, R.B.; House, M. Pseudosubstrate-based peptide inhibitors (1991), Methods Enzymol., 201, 287-304.
[Collinge 1992] Collinge, M.; Matrisian, P.E.; Zimmer, W.E.; Shattuck, R.L.; Lukas, T.J.; Van Eldik, L.J.; Watterson, D.M. Structure and expression of a calcium-binding protein gene contained within a calmodulin-regulated protein kinase gene (1992), Mol. Cell. Biol., 12, 2359-2371.
[Guerriero 1986] Guerriero, V.Jr.; Russo, M.A.; Olson, N.J.; Putkey, J.A.; Means, A.R. Domain organization of chicken gizzard myosin light chain kinase deduced from a cloned cDNA (1986), Biochemistry, 25, 8372-8381.
[Olson 1990] Olson, N.J.; Pearson, R.B.; Needleman, D.S.; Hurwitz, M.Y.; Kemp, B.E.; Means, A.R. Regulatory and structural motifs of chicken gizzard myosin light chain kinase (1990), Proc. Natl. Acad. Sci. USA, 87, 2284-2288.
[Shoemaker 1990] Shoemaker, M.O.; Lau, W.; Shattuck, R.L.; Kwiatkowski, A.P.; Matrisian, P.E.; Guerra-Santos, L.; Wilson, E.; Lukas, T.J.; Van Eldik, L.J.; Watterson, D.M. Use of DNA sequence and mutant analyses and antisense oligodeoxynucleotides to examine the molecular basis of nonmuscle myosin light chain kinase autoinhibition, calmodulin recognition, and activity (1990), J. Cell Biol., 111, 1107-1125.
[Watterson 1995] Watterson, D.M.; Collinge, M.; Lukas, T.J.; Van Eldik, L.J.; Birukov, K.G.; Stepanova, O.V.; Shirinsky, V.P. Multiple gene products are produced from a novel protein kinase transcription region (1995), FEBS Lett., 373, 217-220.
[Yoshikai 1992] Yoshikai, S.; Ikebe, M. Molecular cloning of the chicken gizzard telokin gene and cDNA (1992), Arch. Biochem. Biophys., 299, 242-247.
[Tan 1991] Tan, J.L.; Spudich, J.A. Characterization and bacterial expression of the Dictyostelium myosin light chain kinase cDNA. Identification of an autoinhibitory domain (1991), J. Biol. Chem., 266, 16044-16049.
[Tan 1990] Tan, J.L.; Spudich, J.A. Dictyostelium myosin light chain kinase. Purification and characterization (1990), J. Biol. Chem., 265, 13818-13824.
[Gallagher 1991a] Gallagher, P.J.; Herring, B.P.; Griffin, S.A.; Stull, J.T. Molecular characterization of a mammalian smooth muscle myosin light chain kinase [published erratum appears in J Biol Chem 1992 May 5;267(13):9450] (1991), J. Biol. Chem., 266, 23936-23944.
[Gallagher 1991b] Gallagher, P.J.; Herring, B.P. The carboxyl terminus of the smooth muscle myosin light chain kinase is expressed as an independent protein, telokin (1991), J. Biol. Chem., 266, 23945-23952.
[Garcia 1997] Garcia, J.G.N.; Lazar, V.; Gilbert-McClain, L.I.; Gallagher, P.J.; Verin, A.D. Myosin light chain kinase in endothelium: molecular cloning and regulation (1997), Am. J. Respir. Cell Mol. Biol., 16, 489-494.
[Lazar 1999] Lazar, V.; Garcia, J.G. A single human myosin light chain kinase gene (MLCK; MYLK) (1999), Genomics, 57, 256-267.
[Potier 1995] Potier, M.C.; Chelot, E.; Pekarsky, Y.; Gardiner, K.; Rossier, J.; Turnell, W.G. The human myosin light chain kinase (MLCK) from hippocampus: cloning, sequencing, expression, and localization to 3qcen-q21 (1995), Genomics, 29, 562-570.
[Watterson 1999] Watterson, D.M.; Schavocky, J.P.; Guo, L.; Weiss, C.; Chlenski, A.; Shirinsky, V.P.; Van Eldik, L.J.; Haiech, J. Analysis of the kinase-related protein gene found at human chromosome 3q21 in a multi-gene cluster: organization, expression, alternative splicing, and polymorphic marker (1999), J. Cell. Biochem., 75, 481-491.
[Pires 1974] Pires, E.; Perry, S.V.; Thomas, M.A.W. Myosin light-chain kinase, a new enzyme from striated muscle (1974), FEBS Lett., 41, 292-296.
[Pires 1977] Pires, E.M.V.; Perry, S.V. Purification and properties of myosin light-chain kinase from fast skeletal muscle (1977), Biochem. J., 167, 137-146.
[Nagamoto 1984] Nagamoto, H.; Yagi, K. Properties of myosin light chain kinase prepared from rabbit skeletal muscle by an improved method (1984), J. Biochem., 95, 1119-1130.
[Yang 1981] Yang, H.H.; Boxer, L.A. Purification of myosin light chain kinase from rabbit polymorphonuclear leukocytes (1981), Pediatr. Res., 15, 229-234.
[Hathaway 1979] Hathaway, D.R.; Adelstein, R.S. Human platelet myosin light chain kinase requires the calcium-binding protein calmodulin for activity (1979), Proc. Natl. Acad. Sci. USA, 76, 1653-1657.
[Serventi 1986] Serventi, I.M.; Coffee, C.J. Characterization of myosin light-chain kinase from bovine adrenal medulla (1986), Arch. Biochem. Biophys., 245, 379-388.
[Walsh 1982] Walsh, M.P.; Hinkins, S.; Flink, I.L.; Hartshorne, D.J. Bovine stomach myosin light chain kinase: purification, characterization, and comparison with the turkey gizzard enzyme (1982), Biochemistry, 21, 6890-6896.
[Walsh 1979] Walsh, M.P.; Vallet, B.; Autric, F.; Demaille, J.G. Purification and characterization of bovine cardiac calmodulin-dependent myosin light chain kinase (1979), J. Biol. Chem., 254, 12136-12144.
[Wolf 1980] Wolf, H.; Hofmann, F. Purification of myosin light chain kinase from bovine cardiac muscle (1980), Proc. Natl. Acad. Sci. USA, 77, 5852-5855.
[Bartelt 1987] Bartelt, D.C.; Moroney, S.; Wolff, D.J. Purification, characterization and substrate specificity of calmodulin-dependent myosin light-chain kinase from bovine brain (1987), Biochem. J., 247, 747-756.
[Yamazaki 1987] Yamazaki, K.; Itoh, K.; Sobue, K.; Mori, T.; Shibata, N. Purification of caldesmon and myosin light chain (MLC) kinase from arterial smooth muscle: comparisons with gizzard caldesmon and MLC kinase (1987), J. Biochem., 101, 1-9.
[Rogers 1989] Rogers, J.C.; Williams, D.L. Kaempferol inhibits myosin light chain kinase (1989), Biochem. Biophys. Res. Commun., 164, 419-425.
[Pato 1991] Pato, M.D.; Lye, S.J.; Kerc, E. Purification and characterization of pregnant sheep myometrium myosin light chain kinase (1991), Arch. Biochem. Biophys., 287, 24-32.
[Higashi 1983] Higashi, K.; Fukunaga, K.; Matsui, K.; Maeyama, M.; Miyamoto, E. Purification and characterization of myosin light-chain kinase from porcine myometrium and its phosphorylation and modulation by cyclic AMP-dependent protein kinase (1983), Biochim. Biophys. Acta, 747, 232-240.
[Bissonnette 1989] Bissonnette, M.; Kuhn, D.; de Lanerolle, P. Purification and characterization of myosin light-chain kinase from the rat pancreas (1989), Biochem. J., 258, 739-747.
[Jinsart 1992] Jinsart, W.; Ternai, B.; Polya, G.M. Inhibition of myosin light chain kinase, cAMP-dependent protein kinase, protein kinase C and of plant Ca(2+)-dependent protein kinase by anthraquinones (1992), Biol. Chem. Hoppe-Seyler, 373, 903-910.
[Adelstein 1981] Adelstein, R.S.; Klee, C.B. Purification and characterization of smooth muscle myosin light chain kinase (1981), J. Biol. Chem., 256, 7501-7509.
[Adelstein 1982] Adelstein, R.S.; Klee, C.B. Purification of smooth muscle myosin light-chain kinase (1982), Methods Enzymol., 85, 298-308.
[Conti 1991] Conti, M.A.; Adelstein, R.S. Purification and properties of myosin light chain kinases (1991), Methods Enzymol., 196, 34-47.
[Nunnally 1985] Nunnally, M.H.; Rybicki, S.B.; Stull, J.T. Characterization of chicken skeletal muscle myosin light chain kinase. Evidence for muscle-specific isozymes (1985), J. Biol. Chem., 260, 1020-1026.
[Leachman 1992] Leachman, S.A.; Gallagher, P.J.; Herring, B.P.; McPhaul, M.J.; Stull, J.T. Biochemical properties of chimeric skeletal and smooth muscle myosin light chain kinases (1992), J. Biol. Chem., 267, 4930-4938.
[Bailin 1984] Bailin, G. Structure and function of a calmodulin-dependent smooth muscle myosin light chain kinase (1984), Experientia, 40, 1185-1188.
[Sellers 1984] Sellers, J.R.; Harvey, E.V. Purification of myosin light chain kinase from Limulus muscle (1984), Biochemistry, 23, 5821-5826.
[Ikebe 1992] Ikebe, M.; Reardon, S.; Fay, F.S. Primary structure required for the inhibition of smooth muscle myosin light chain kinase (1992), FEBS Lett., 312, 245-248.
[Jinsart 1991a] Jinsart, W.; Ternai, B.; Polya, G.M. Inhibition of wheat embryo calcium-dependent protein kinase and avian myosin light chain kinase by flavonoids and related compounds (1991), Biol. Chem. Hoppe-Seyler, 372, 819-827.
[Nakanishi 1992] Nakanishi, S.; Kakita, S.; Takahashi, I.; Kawahara, K.; Tsukada, E.; Sano, T.; Yamada, K.; Yoshida, M.; Kase, H.; Matsuda, Y.; Hashimoto, Y.; Nonomura, Y. Wortmannin, a microbial product inhibitor of myosin light chain kinase (1992), J. Biol. Chem., 267, 2157-2163.
[Kigoshi 1990] Kigoshi, T.; Uchida, K.; Kaneko, M.; Iwasaki, R.; Nakano, S.; Azukizawa, S.; Morimoto, S. Direct inhibition of smooth muscle myosin light chain kinase by arachidonic acid in a purified system (1990), Biochem. Biophys. Res. Commun., 171, 369-374.
[Higashihara 1989] Higashihara, M. Inhibition of myosin light chain kinase by amiloride (1989), Biochem. Biophys. Res. Commun., 162, 1253-1259.
[Nakanishi 1989] Nakanishi, S.; Ando, K.; Kawamoto, I.; Matsuda, Y. MS-347a, a new inhibitor of myosin light chain kinase from Aspergillus sp. KY52178 (1989), J. Antibiot., 46, 1775-1781.
[Jinsart 1991b] Jinsart, W.; Ternai, B.; Polya, G.M. Inhibition and activation of wheat embryo calcium-dependent protein kinase and inhibition of avian myosin light chain kinase by long chain aliphatic amphiphiles (1991), Plant Sci., 78, 165-175.
[Stull 1986] Stull, J.T.; Nunnally, M.H.; Michnoff, C.H in Calmoduline-dependent protein kinases (1986), The Enzymes, 3rd. Ed. (Boyer, P. D. , Krebs, E. G. , eds. ), 17, 113-166.
[Verin 1998] Verin, A.D.; Gilbert-McClain, L.I.; Patterson, C.E.; Garcia, J.G.N. Biochemical regulation of the nonmuscle myosin light chain kinase isoform in bovine endothelium (1998), Am. J. Respir. Cell Mol. Biol., 19, 767-776.
[Fujita 1999] Fujita, K.; Ye, L.H.; Sato, M.; Okagaki, T.; Nagamachi, Y.; Kohama, K. Myosin light chain kinase from skeletal muscle regulates an ATP-dependent interaction between actin and myosin by binding to actin (1999), Mol. Cell. Biochem., 190, 85-90.
[Okagaki 1999a] Okagaki, T.; Ye, L.H.; Samizo, K.; Tanaka, T.; Kohama, K. Inhibitory effect of the catalytic domain of myosin light chain kinase on actin-myosin interaction: insight into the mode of inhibition (1999), J. Biochem., 125, 1055-1060.
[Okagaki 1999b] Okagaki, T.; Hayakawa, K.; Samizo, K.; Kohama, K. Inhibition of the ATP-dependent interaction of actin and myosin by the catalytic domain of the myosin light chain kinase of smooth muscle: possible involvement in smooth muscle relaxation (1999), J. Biochem., 125, 619-626.
[Hayakawa 1999] Hayakawa, K.; Okagaki, T.; Ye, L.H.; Samizo, K.; Higashi-Fujime, S.; Takagi, T.; Kohama, K. Characterization of the myosin light chain kinase from smooth muscle as an actin-binding protein that assembles actin filaments in vitro (1999), Biochim. Biophys. Acta, 1450, 12-24.
[Sobieszek 1997a] Sobieszek, A.; Andruchov, O.Y.; Nieznanski, K. Kinase-related protein (telokin) is phosphorylated by smooth-muscle myosin light-chain kinase and modulates the kinase activity (1997), Biochem. J., 328, 425-430.
[Edwards 1998] Edwards, R.A.; Walsh, M.P.; Sutherland, C.; Vogel, H.J. Activation of calcineurin and smooth muscle myosin light chain kinase by Met-to-Leu mutants of calmodulin (1998), Biochem. J., 331, 149-152.
[Sobieszek 1997b] Sobieszek, A.; Borkowski, J.; Babiychuk, V.S. Purification and characterization of a smooth muscle myosin light chain kinase-phosphatase complex (1997), J. Biol. Chem., 272, 7034-7041.
[Van Lierop 2002] Van Lierop, J.E.; Wilson, D.P.; Davis, J.P.; Tikunova, S.; Sutherland, C.; Walsh, M.P.; Johnson, J.D. Activation of smooth muscle myosin light chain kinase by calmodulin. Role of Lys30 and Gly40 (2002), J. Biol. Chem., 277, 6550-6558.
[Champagne 2000] Champagne, M.B.; Edwards, K.A.; Erickson, H.P.; Kiehart, D.P. Drosophila stretchin-MLCK is a novel member of the titin/myosin light chain kinase family (2000), J. Mol. Biol., 300, 759-777.
[Sanders 1999] Sanders, L.C.; Matsumura, F.; Bokoch, G.M.; de Lanerolle, P. Inhibition of myosin light chain kinase by p21-activated kinase (1999), Science, 283, 2083-2085.
[Gao 1995] Gao, Z.H.; Zhi, G.; Herring, B.P.; Moomaw, C.; Deogny, L.; Slaughter, C.A.; Stull, J.T. Photoaffinity labeling of a peptide substrate to myosin light chain kinase (1995), J. Biol. Chem., 270, 10125-10135.
[Toeroek 1998] Toeroek, K.; Cowley, D.J.; Brandmeier, B.D.; Howell, S.; Aitken, A.; Trentham, D.R. Inhibition of calmodulin-activated smooth-muscle myosin light-chain kinase by calmodulin-binding peptides and fluorescent (phosphodiesterase-activating) calmodulin derivatives (1998), Biochemistry, 37, 6188-6198.
[Lin 1999] Lin, P.; Luby-Phelps, K.; Stull, J.T. Properties of filament-bound myosin light chain kinase (1999), J. Biol. Chem., 274, 5987-5994.
[Padre 2000] Padre, R.C.; Stull, J.T. Conformational requirements for Ca2+/calmodulin binding and activation of myosin light chain kinase (2000), FEBS Lett., 472, 148-152.
[Smith 2002] Smith, L.; Parizi-Robinson, M.; Zhu, M.S.; Zhi, G.; Fukui, R.; Kamm, K.E.; Stull, J.T. Properties of long myosin light chain kinase binding to F-actin in vitro and in vivo (2002), J. Biol. Chem., 277, 35597-35604.
[Dudek 2002] Dudek, S.M.; Birukov, K.G.; Zhan, X.; Garcia, J.G.N. Novel interaction of cortactin with endothelial cell myosin light chain kinase (2002), Biochem. Biophys. Res. Commun., 298, 511-519.
[Gao 2003] Gao, Y.; Kawano, K.; Yoshiyama, S.; Kawamichi, H.; Wang, X.; Nakamura, A.; Kohama, K. Myosin light chain kinase stimulates smooth muscle myosin ATPase activity by binding to the myosin heads without phosphorylating the myosin light chain (2003), Biochem. Biophys. Res. Commun., 305, 16-21.
[Yanase 2003] Yanase, M.; Ikeda, H.; Ogata, I.; Matsui, A.; Noiri, E.; Tomiya, T.; Arai, M.; Inoue, Y.; Tejima, K.; Nagashima, K.; Nishikawa, T.; Shibata, M.; Ikebe, M.; Rojkind, M.; Fujiwara, K. Functional diversity between Rho-kinase- and MLCK-mediated cytoskeletal actions in a myofibroblast-like hepatic stellate cell line (2003), Biochem. Biophys. Res. Commun., 305, 223-228.
[Grimm 2005] Grimm, M.; Haas, P.; Willipinski-Stapelfeldt, B.; Zimmermann, W.H.; Rau, T.; Pantel, K.; Weyand, M.; Eschenhagen, T. Key role of myosin light chain (MLC) kinase-mediated MLC2a phosphorylation in the alpha 1-adrenergic positive inotropic effect in human atrium (2005), Cardiovasc. Res., 65, 211-220.
[Deng 2005] Deng, M.; Williams, C.J.; Schultz, R.M. Role of MAP kinase and myosin light chain kinase in chromosome-induced development of mouse egg polarity (2005), Dev. Biol., 278, 358-366.
[Kudryashov 2004] Kudryashov, D.S.; Stepanova, O.V.; Vilitkevich, E.L.; Nikonenko, T.A.; Nadezhdina, E.S.; Shanina, N.A.; Lukas, T.J.; Van Eldik, L.J.; Watterson, D.M.; Shirinsky, V.P. Myosin light chain kinase (210 kDa) is a potential cytoskeleton integrator through its unique N-terminal domain (2004), Exp. Cell Res., 298, 407-417.
[Dulyaninova 2004] Dulyaninova, N.G.; Bresnick, A.R. The long myosin light chain kinase is differentially phosphorylated during interphase and mitosis (2004), Exp. Cell Res., 299, 303-314.
[Geguchadze 2004] Geguchadze, R.; Zhi, G.; Lau, K.S.; Isotani, E.; Persechini, A.; Kamm, K.E.; Stull, J.T. Quantitative measurements of Ca(2+)/calmodulin binding and activation of myosin light chain kinase in cells (2004), FEBS Lett., 557, 121-124.
[Adachi 2003] Adachi, T.; Stafford, S.; Kayaba, H.; Chihara, J.; Alam, R. Myosin light chain kinase mediates eosinophil chemotaxis in a mitogen-activated protein kinase-dependent manner (2003), J. Allergy Clin. Immunol., 111, 113-116.
[Tokumitsu 2004] Tokumitsu, H.; Hatano, N.; Inuzuka, H.; Ishikawa, Y.; Uyeda, T.Q.; Smith, J.L.; Kobayashi, R. Regulatory mechanism of Dictyostelium myosin light chain kinase A (2004), J. Biol. Chem., 279, 42-50.
[Wadgaonkar 2003] Wadgaonkar, R.; Nurmukhambetova, S.; Zaiman, A.L.; Garcia, J.G. Mutation analysis of the non-muscle myosin light chain kinase (MLCK) deletion constructs on CV1 fibroblast contractile activity and proliferation (2003), J. Cell. Biochem., 88, 623-634.
[Wadgaonkar 2005a] Wadgaonkar, R.; Linz-McGillem, L.; Zaiman, A.L.; Garcia, J.G. Endothelial cell myosin light chain kinase (MLCK) regulates TNFalpha-induced NFkappaB activity (2005), J. Cell. Biochem., 94, 351-364.
[Wadgaonkar 2005b] Wadgaonkar, R.; Dudek, S.M.; Zaiman, A.L.; Linz-McGillem, L.; Verin, A.D.; Nurmukhambetova, S.; Romer, L.H.; Garcia, J.G. Intracellular interaction of myosin light chain kinase with macrophage migration inhibition factor (MIF) in endothelium (2005), J. Cell. Biochem., 95, 849-858.
[Tinsley 2004] Tinsley, J.H.; Yuan, S.Y.; Wilson, E. Isoform-specific knockout of endothelial myosin light chain kinase: closing the gap on inflammatory lung disease (2004), Trends Pharmacol. Sci., 25, 64-66.
[Zhu 2003] Zhu, H.Q.; Wang, Y.; Hu, R.L.; Ren, B.; Zhou, Q.; Jiang, Z.K.; Gui, S.Y. Distribution and expression of non-muscle myosin light chain kinase in rabbit livers (2003), World J. Gastroenterol., 9, 2715-2719.
[Herring 2006] Herring, B.P.; El-Mounayri, O.; Gallagher, P.J.; Yin, F.; Zhou, J. Regulation of and telokin expression in smooth muscle tissues (2006), Am. J. Physiol., 291, C817-C827.
[Niggli 2006] Niggli, V.; Schmid, M.; Nievergelt, A. Differential roles of Rho-kinase and myosin light chain kinase in regulating shape, adhesion, and migration of HT1080 fibrosarcoma cells (2006), Biochem. Biophys. Res. Commun., 343, 602-608.
[Dudnakova 2006] Dudnakova, T.V.; Stepanova, O.V.; Dergilev, K.V.; Chadin, A.V.; Shekhonin, B.V.; Watterson, D.M.; Shirinsky, V.P. Myosin light chain kinase colocalizes with nonmuscle myosin IIB in myofibril precursors and sarcomeric Z-lines of cardiomyocytes (2006), Cell Motil. Cytoskeleton, 63, 375-383.
[Yang 2006] Yang, C.X.; Chen, H.Q.; Chen, C.; Yu, W.P.; Zhang, W.C.; Peng, Y.J.; He, W.Q.; Wei, D.M.; Gao, X.; Zhu, M.S. Microfilament-binding properties of N-terminal extension of the isoform of smooth muscle long myosin light chain kinase (2006), Cell Res., 16, 367-376.
[Gu 2006] Gu, L.Z.; Hu, W.Y.; Antic, N.; Mehta, R.; Turner, J.R.; de Lanerolle, P. Inhibiting myosin light chain kinase retards the growth of mammary and prostate cancer cells (2006), Eur. J. Cancer, 42, 948-957.
[Behling-Kelly 2007] Behling-Kelly, E.; McClenahan, D.; Kim, K.S.; Czuprynski, C.J. Viable "Haemophilus somnus" induces myosin light-chain kinase-dependent decrease in brain endothelial cell monolayer resistance (2007), Infect. Immun., 75, 4572-4581.
[Zhu 2006] Zhu, H.; Zhang, X.; Zuo, L.; Zhou, Q.; Gui, S.; Wei, W.; Wang, Y. Expression of myosin light chain kinase in kidney of streptozotocin-induced diabetic rats (2006), Int. J. Mol. Sci., 7, 510-518.
[Ryder 2007] Ryder, J.W.; Lau, K.S.; Kamm, K.E.; Stull, J.T. Enhanced skeletal muscle contraction with myosin light chain phosphorylation by a calmodulin-sensing kinase (2007), J. Biol. Chem., 282, 20447-20454.
[Connell 2006] Connell, L.E.; Helfman, D.M. Myosin light chain kinase plays a role in the regulation of epithelial cell survival (2006), J. Cell Sci., 119, 2269-2281.
[Seguchi 2007] Seguchi, O.; Takashima, S.; Yamazaki, S.; Asakura, M.; Asano, Y.; Shintani, Y.; Wakeno, M.; Minamino, T.; Kondo, H.; Furukawa, H.; Nakamaru, K.; Naito, A.; Takahashi, T.; Ohtsuka, T.; Kawakami, K.; Isomura, T.; Kitamura, S.; Tomoike, H.; Mochizuki, N.; Kitakaze, M. A cardiac myosin light chain kinase regulates sarcomere assembly in the vertebrate heart (2007), J. Clin. Invest., 117, 2812-2824.
[Afonso 2007] Afonso, P.V.; Ozden, S.; Prevost, M.C.; Schmitt, C.; Seilhean, D.; Weksler, B.; Couraud, P.O.; Gessain, A.; Romero, I.A.; Ceccaldi, P.E. Human blood-brain barrier disruption by retroviral-infected lymphocytes: role of myosin light chain kinase in endothelial tight-junction disorganization (2007), J. Immunol., 179, 2576-2583.
[Tokuoka 2006] Tokuoka, H.; Goda, Y. Myosin light chain kinase is not a regulator of synaptic vesicle trafficking during repetitive exocytosis in cultured hippocampal neurons (2006), J. Neurosci., 26, 11606-11614.
[Blair 2006] Blair, S.A.; Kane, S.V.; Clayburgh, D.R.; Turner, J.R. Epithelial myosin light chain kinase expression and activity are upregulated in inflammatory bowel disease (2006), Lab. Invest., 86, 191-201.
[Lucero 2006] Lucero, A.; Stack, C.; Bresnick, A.R.; Shuster, C.B. A global, myosin light chain kinase-dependent increase in myosin II contractility accompanies the metaphase-anaphase transition in sea urchin eggs (2006), Mol. Biol. Cell, 17, 4093-4104.
[Lamprecht 2006] Lamprecht, R.; Margulies, D.S.; Farb, C.R.; Hou, M.; Johnson, L.R.; LeDoux, J.E. Myosin light chain kinase regulates synaptic plasticity and fear learning in the lateral amygdala (2006), Neuroscience, 139, 821-829.
[Reynoso 2007] Reynoso, R.; Perrin, R.M.; Breslin, J.W.; Daines, D.A.; Watson, K.D.; Watterson, D.M.; Wu, M.H.; Yuan, S. A role for long chain myosin light chain kinase (MLCK-210) in microvascular hyperpermeability during severe burns (2007), Shock, 28, 589-595.
[Mizuno 2008] Mizuno, Y.; Isotani, E.; Huang, J.; Ding, H.; Stull, J.T.; Kamm, K.E. Myosin light chain kinase activation and calcium sensitization in smooth muscle in vivo (2008), Am. J. Physiol. Cell Physiol., 295, C358-C364.
[Injeti 2008] Injeti, E.R.; Sandoval, R.J.; Williams, J.M.; Smolensky, A.V.; Ford, L.E.; Pearce, W.J. Maximal stimulation-induced in situ myosin light chain kinase activity is upregulated in fetal compared to adult ovine carotid arteries (2008), Am. J. Physiol. Heart Circ. Physiol., 295, H2289-H2298.
[Nakamura 2008] Nakamura, A.; Xie, C.; Zhang, Y.; Gao, Y.; Wang, H.H.; Ye, L.H.; Kishi, H.; Okagaki, T.; Yoshiyama, S.; Hayakawa, K.; Ishikawa, R.; Kohama, K. Role of non-kinase activity of myosin light-chain kinase in regulating smooth muscle contraction, a review dedicated to Dr. Setsuro Ebashi (2008), Biochem. Biophys. Res. Commun., 369, 135-143.
[Zhou 2008] Zhou, X.; Liu, Y.; You, J.; Zhang, H.; Zhang, X.; Ye, L. Myosin light-chain kinase contributes to the proliferation and migration of breast cancer cells through cross-talk with activated ERK1/2 (2008), Cancer Lett., 270, 312-327.
[Christie 2008] Christie, J.D.; Ma, S.F.; Aplenc, R.; Li, M.; Lanken, P.N.; Shah, C.V.; Fuchs, B.; Albelda, S.M.; Flores, C.; Garcia, J.G. Variation in the myosin light chain kinase gene is associated with development of acute lung injury after major trauma (2008), Crit. Care Med., 36, 2794-2800.
[He 2008] He, W.Q.; Peng, Y.J.; Zhang, W.C.; Lv, N.; Tang, J.; Chen, C.; Zhang, C.H.; Gao, S.; Chen, H.Q.; Zhi, G.; Feil, R.; Kamm, K.E.; Stull, J.T.; Gao, X.; Zhu, M.S. Myosin light chain kinase is central to smooth muscle contraction and required for gastrointestinal motility in mice (2008), Gastroenterology, 135, 610-620.
[Horman 2008] Horman, S.; Morel, N.; Vertommen, D.; Hussain, N.; Neumann, D.; Beauloye, C.; El Najjar, N.; Forcet, C.; Viollet, B.; Walsh, M.P.; Hue, L.; Rider, M.H. AMP-activated protein kinase phosphorylates and desensitizes smooth muscle myosin light chain kinase (2008), J. Biol. Chem., 283, 18505-18512.
[Borisov 2008] Borisov, A.B.; Raeker, M.O.; Russell, M.W. Developmental expression and differential cellular localization of obscurin and obscurin-associated kinase in cardiac muscle cells (2008), J. Cell. Biochem., 103, 1621-1635.
[Chilcoat 2008] Chilcoat, C.D.; Sharief, Y.; Jones, S.L. Tonic protein kinase A activity maintains inactive beta2 integrins in unstimulated neutrophils by reducing myosin light-chain phosphorylation: role of myosin light-chain kinase and Rho kinase (2008), J. Leukoc. Biol., 83, 964-971.
[Zhu 2008] Zhu, H.Q.; Cheng, X.W.; Xiao, L.L.; Jiang, Z.K.; Zhou, Q.; Gui, S.Y.; Wei, W.; Wang, Y. Melatonin prevents oxidized low-density lipoprotein-induced increase of myosin light chain kinase activation and expression in HUVEC through ERK/MAPK signal transduction (2008), J. Pineal Res., 45, 328-334.
[Fajmut 2008] Fajmut, A.; Brumen, M. MLC-kinase/phosphatase control of Ca2+ signal transduction in airway smooth muscles (2008), J. Theor. Biol., 252, 474-481.
[Feighery 2008] Feighery, L.M.; Cochrane, S.W.; Quinn, T.; Baird, A.W.; OToole, D.; Owens, S.E.; ODonoghue, D.; Mrsny, R.J.; Brayden, D.J. Myosin light chain kinase inhibition: correction of increased intestinal epithelial permeability in vitro (2008), Pharm. Res., 25, 1377-1386.
[Moitra 2008] Moitra, J.; Evenoski, C.; Sammani, S.; Wadgaonkar, R.; Turner, J.R.; Ma, S.F.; Garcia, J.G. A transgenic mouse with vascular endothelial over-expression of the non-muscle myosin light chain kinase-2 isoform is susceptible to inflammatory lung injury: role of sexual dimorphism and age (2008), Transl. Res., 151, 141-153.
[Han 2008] Han, Y.J.; Hu, W.Y.; Piano, M.; de Lanerolle, P. Regulation of myosin light chain kinase expression by angiotensin II in hypertension (2008), Am. J. Hypertens., 21, 860-865.
[Leguillette 2009] Leguillette, R.; Laviolette, M.; Bergeron, C.; Zitouni, N.; Kogut, P.; Solway, J.; Kachmar, L.; Hamid, Q.; Lauzon, A.M. Myosin, transgelin, and myosin light chain kinase: expression and function in asthma (2009), Am. J. Respir. Crit. Care Med., 179, 194-204.
[Takashima 2009] Takashima, S. Phosphorylation of myosin regulatory light chain by myosin light chain kinase, and muscle contraction (2009), Circ. J., 73, 208-213.
[Xie 2009] Xie, C.; Zhang, Y.; Wang, H.H.; Matsumoto, A.; Nakamura, A.; Ishikawa, R.; Yoshiyama, S.; Hayakawa, K.; Kohama, K.; Gao, Y. Calcium regulation of non-kinase and kinase activities of recombinant myosin light-chain kinase and its mutants (2009), IUBMB Life, 61, 1092-1098.
[Suzuki 2010] Suzuki, T.; Nishimukai, M.; Takechi, M.; Taguchi, H.; Hamada, S.; Yokota, A.; Ito, S.; Hara, H.; Matsui, H. The nondigestible disaccharide epilactose increases paracellular Ca absorption via Rho-associated kinase- and myosin light chain kinase-dependent mechanisms in rat small intestines (2010), J. Agric. Food Chem., 58, 1927-1932.
[Zhang 2010] Zhang, W.C.; Peng, Y.J.; Zhang, G.S.; He, W.Q.; Qiao, Y.N.; Dong, Y.Y.; Gao, Y.Q.; Chen, C.; Zhang, C.H.; Li, W.; Shen, H.H.; Ning, W.; Kamm, K.E.; Stull, J.T.; Gao, X.; Zhu, M.S. Myosin light chain kinase is necessary for tonic airway smooth muscle contraction (2010), J. Biol. Chem., 285, 5522-5531.
[Khuon 2010] Khuon, S.; Liang, L.; Dettman, R.W.; Sporn, P.H.; Wysolmerski, R.B.; Chew, T.L. Myosin light chain kinase mediates transcellular intravasation of breast cancer cells through the underlying endothelial cells: a three-dimensional FRET study (2010), J. Cell Sci., 123, 431-440.
[Ye 2008] Ye, D.; Ma, T.Y. Cellular and molecular mechanisms that mediate basal and tumour necrosis factor-alpha-induced regulation of myosin light chain kinase gene activity (2008), J. Cell. Mol. Med., 12, 1331-1346.
[Miyauchi 2009] Miyauchi, E.; Morita, H.; Tanabe, S. Lactobacillus rhamnosus alleviates intestinal barrier dysfunction in part by increasing expression of zonula occludens-1 and myosin light-chain kinase in vivo (2009), J. Dairy Sci., 92, 2400-2408.
[Luh 2009] Luh, C.; Kuhlmann, C.R.; Ackermann, B.; Timaru-Kast, R.; Luhmann, H.J.; Behl, C.; Werner, C.; Engelhard, K.; Thal, S.C. Inhibition of myosin light chain kinase reduces brain edema formation after traumatic brain injury (2009), J. Neurochem., 112, 1015-1025.
[Raina 2009] Raina, H.; Zacharia, J.; Li, M.; Wier, W.G. Activation by Ca2+/calmodulin of an exogenous myosin light chain kinase in mouse arteries (2009), J. Physiol., 587, 2599-2612.
[Leveille 2009] Leveille, N.; Fournier, A.; Labrie, C. Androgens down-regulate myosin light chain kinase in human prostate cancer cells (2009), J. Steroid Biochem. Mol. Biol., 114, 174-179.
[Costantini 2009] Costantini, T.W.; Loomis, W.H.; Putnam, J.G.; Kroll, L.; Eliceiri, B.P.; Baird, A.; Bansal, V.; Coimbra, R. Pentoxifylline modulates intestinal tight junction signaling after burn injury: effects on myosin light chain kinase (2009), J. Trauma, 66, 17-24.
[Obara 2010] Obara, K.; Mitate, A.; Nozawa, K.; Watanabe, M.; Ito, Y.; Nakayama, K. Interactive role of protein phosphatase 2A and protein kinase Calpha in the stretch-induced triphosphorylation of myosin light chain in canine cerebral artery (2010), J. Vasc. Res., 47, 115-127.
[Brown 2010] Brown, M.; Adyshev, D.; Bindokas, V.; Moitra, J.; Garcia, J.G.; Dudek, S.M. Quantitative distribution and colocalization of non-muscle myosin light chain kinase isoforms and cortactin in human lung endothelium (2010), Microvasc. Res., 80, 75-88.
[Shin 2009] Shin, D.H.; Chun, Y.S.; Lee, K.H.; Shin, H.W.; Park, J.W. Arrest defective-1 controls tumor cell behavior by acetylating myosin light chain kinase (2009), PLoS ONE, 4, e7451.
[Jin 2016] Jin, Y.; Blikslager, A.T. Myosin light chain kinase mediates intestinal barrier dysfunction via occludin endocytosis during anoxia/reoxygenation injury (2016), Am. J. Physiol. Cell Physiol., 311, C996-C1004.
[Vilitkevich 2015] Vilitkevich, E.L.; Khapchaev, A.Y.; Kudryashov, D.S.; Nikashin, A.V.; Schavocky, J.P.; Lukas, T.J.; Watterson, D.M.; Shirinsky, V.P. Phosphorylation regulates interaction of 210-kDa myosin light chain kinase N-terminal domain with actin cytoskeleton (2015), Biochemistry (Moscow), 80, 1288-1297.
[Hong 2013] Hong, F.; Facemyer, K.C.; Carter, M.S.; Jackson, d.e.l..R.; Haldeman, B.D.; Ruana, N.; Sutherland, C.; Walsh, M.P.; Cremo, C.R.; Baker, J.E. Kinetics of myosin light chain kinase activation of smooth muscle myosin in an in vitro model system (2013), Biochemistry, 52, 8489-8500.
[Alcala 2016] Alcala, D.B.; Haldeman, B.D.; Brizendine, R.K.; Krenc, A.K.; Baker, J.E.; Rock, R.S.; Cremo, C.R. Myosin light chain kinase steady-state kinetics: comparison of smooth muscle myosin II and nonmuscle myosin IIB as substrates (2016), Cell Biochem. Funct., 34, 469-474.
[Martinsen 2014] Martinsen, A.; Dessy, C.; Morel, N. Regulation of calcium channels in smooth muscle: new insights into the role of myosin light chain kinase (2014), Channels, 8, 402-413.
[Hong 2015] Hong, F.; Brizendine, R.K.; Carter, M.S.; Alcala, D.B.; Brown, A.E.; Chattin, A.M.; Haldeman, B.D.; Walsh, M.P.; Facemyer, K.C.; Baker, J.E.; Cremo, C.R. Diffusion of myosin light chain kinase on actin: A mechanism to enhance myosin phosphorylation rates in smooth muscle (2015), J. Gen. Physiol., 146, 267-280.
[Li 2016] Li, L.; Wu, X.; Yue, H.Y.; Zhu, Y.C.; Xu, J. Myosin light chain kinase facilitates endocytosis of synaptic vesicles at hippocampal boutons (2016), J. Neurochem., 138, 60-73.
[Shen 2015] Shen, K.; Ramirez, B.; Mapes, B.; Shen, G.R.; Gokhale, V.; Brown, M.E.; Santarsiero, B.; Ishii, Y.; Dudek, S.M.; Wang, T.; Garcia, J.G. Structure-function analysis of the non-muscle myosin light chain kinase (nmMLCK) isoform by NMR spectroscopy and molecular modeling: influence of MYLK variants (2015), PLoS ONE, 10, e0130515.
[Watari 2017] Watari, A.; Sakamoto, Y.; Hisaie, K.; Iwamoto, K.; Fueta, M.; Yagi, K.; Kondoh, M. Rebeccamycin attenuates TNF-alpha-induced intestinal epithelial barrier dysfunction by inhibiting myosin light chain kinase production (2017), Cell. Physiol. Biochem., 41, 1924-1934 .
[Burbank 2016] Burbank, M.G.; Burban, A.; Sharanek, A.; Weaver, R.J.; Guguen-Guillouzo, C.; Guillouzo, A. Early alterations of bile canaliculi dynamics and the Rho kinase/myosin light chain kinase pathway are characteristics of drug-induced intrahepatic cholestasis (2016), Drug Metab. Dispos., 44, 1780-1793 .
[Kamikubo 2020] Kamikubo, K.; Tsukamoto, O.; Uyama-Saito, Y.; Oya, R.; Tsubota, T.; Fujino, N.; Asano, Y.; Kato, H.; Matsuoka, K.; Takashima, S. Non-radioactive in vitro cardiac myosin light chain kinase assays (2020), J. Vis. Exp., 160, e61168 .
[Wang 2016] Wang, T.; Mathew, B.; Wu, X.; Shimizu, Y.; Rizzo, A.N.; Dudek, S.M.; Weichselbaum, R.R.; Jacobson, J.R.; Hecker, L.; Garcia, J.G. Nonmuscle myosin light chain kinase activity modulates radiation-induced lung injury (2016), Pulm. Circ., 6, 234-239 .
[Song 2017] Song, K.H.; Lee, J.; Jung, H.R.; Park, H.; Doh, J. Turning behaviors of T cells climbing up ramp-like structures are regulated by myosin light chain kinase activity and lamellipodia formation (2017), Sci. Rep., 7, 11533 .